Organism: Maricaulis maris (strain MCS10) (Caulobacter maris)

Sub-pathway: L-histidine from 5-phospho-alpha-D-ribose 1-diphosphate
Step 1 of 9: ATP phosphoribosyltransferase, gene hisG (Mmar10_1615), UniProt Q0AP80, EC 2.4.2.17
  1-(5-phospho-beta-D-ribosyl)-ATP + diphosphate = 5-phospho-alpha-D-ribose 1-diphosphate + ATP [RHEA:18473]
  Cofactors: Mg(2+)
  Regulation: Feedback inhibited by histidine.
  Location: Cytoplasm
  Function: Catalyzes the condensation of ATP and 5-phosphoribose 1-diphosphate to form N'-(5'-phosphoribosyl)-ATP (PR-ATP). Has a crucial role in the pathway because the rate of histidine biosynthesis seems to be controlled primarily by regulation of HisG enzymatic activity.
  Evidence for the pathway: by sequence model
Step 4 of 9: 1-(5-phosphoribosyl)-5-[(5-phosphoribosylamino)methylideneamino] imidazole-4-carboxamide isomerase, gene hisA (Mmar10_1612), UniProt Q0AP83, EC 5.3.1.16
  1-(5-phospho-beta-D-ribosyl)-5-[(5-phospho-beta-D-ribosylamino)methylideneamino]imidazole-4-carboxamide = 5-[(5-phospho-1-deoxy-D-ribulos-1-ylimino)methylamino]-1-(5-phospho-beta-D-ribosyl)imidazole-4-carboxamide [RHEA:15469]
  Location: Cytoplasm
  Evidence for the pathway: by sequence model
Step 5 of 9: Imidazole glycerol phosphate synthase subunit HisF, gene hisF (Mmar10_1611), UniProt Q0AP84, EC 4.3.2.10
  5-[(5-phospho-1-deoxy-D-ribulos-1-ylimino)methylamino]-1-(5-phospho-beta-D-ribosyl)imidazole-4-carboxamide + L-glutamine = D-erythro-1-(imidazol-4-yl)glycerol 3-phosphate + 5-amino-1-(5-phospho-beta-D-ribosyl)imidazole-4-carboxamide + L-glutamate + H(+) [RHEA:24793]
  Location: Cytoplasm
  Function: IGPS catalyzes the conversion of PRFAR and glutamine to IGP, AICAR and glutamate. The HisF subunit catalyzes the cyclization activity that produces IGP and AICAR from PRFAR using the ammonia provided by the HisH subunit.
  Evidence for the pathway: by sequence model
Step 7 of 9: Histidinol-phosphate aminotransferase, gene hisC (Mmar10_2379), UniProt Q0AM22, EC 2.6.1.9
  L-histidinol phosphate + 2-oxoglutarate = 3-(imidazol-4-yl)-2-oxopropyl phosphate + L-glutamate [RHEA:23744]
  Cofactors: pyridoxal 5'-phosphate
  Evidence for the pathway: by sequence model

Pathway: L-histidine biosynthesis (amino-acid biosynthesis) in Maricaulis maris (strain MCS10) (Caulobacter maris).
